CHMP2A (chromatin modifying protein 2A)
Signalling relations curated in SPIKE. Organism: Homo sapiens.

Interacts with: USP54 [PMID 19302785]; USP8 [PMID 19302785]